Metronidazole
Rattus norvegicus, Comparative Toxicogenomics Database, MeSH D008795

Interactions in context:
- [Ampicillin co-treated with Neomycin co-treated with Gentamicins co-treated with Metronidazole co-treated with Vancomycin] results in increased expression of ACAT2 protein (PMID 30545405)
- [Ampicillin co-treated with Neomycin co-treated with Gentamicins co-treated with Metronidazole co-treated with Vancomycin] results in increased expression of ACAT2L1 protein (PMID 30545405)
- [Ampicillin co-treated with Neomycin co-treated with Gentamicins co-treated with Metronidazole co-treated with Vancomycin] results in increased expression of ACE2 protein (PMID 30545405)
- [Ampicillin co-treated with Neomycin co-treated with Gentamicins co-treated with Metronidazole co-treated with Vancomycin] results in increased expression of AHSG protein (PMID 30545405)
- [Ampicillin co-treated with Neomycin co-treated with Gentamicins co-treated with Metronidazole co-treated with Vancomycin] results in increased expression of ALDOA protein (PMID 30545405)
- [Ampicillin co-treated with Neomycin co-treated with Gentamicins co-treated with Metronidazole co-treated with Vancomycin] results in increased expression of ALDOB protein (PMID 30545405)
- [Ampicillin co-treated with Neomycin co-treated with Gentamicins co-treated with Metronidazole co-treated with Vancomycin] results in decreased expression of AMY2A3 protein (PMID 30545405)
- [Ampicillin co-treated with Neomycin co-treated with Gentamicins co-treated with Metronidazole co-treated with Vancomycin] results in decreased expression of ARG2 protein (PMID 30545405)
- [Ampicillin co-treated with Neomycin co-treated with Gentamicins co-treated with Metronidazole co-treated with Vancomycin] results in increased expression of ARPC3 protein (PMID 30545405)
- [Ampicillin co-treated with Neomycin co-treated with Gentamicins co-treated with Metronidazole co-treated with Vancomycin] results in decreased expression of ASAH1 protein (PMID 30545405)
- [Ampicillin co-treated with Neomycin co-treated with Gentamicins co-treated with Metronidazole co-treated with Vancomycin] results in increased expression of ATP1A1 protein (PMID 30545405)
- [Ampicillin co-treated with Neomycin co-treated with Gentamicins co-treated with Metronidazole co-treated with Vancomycin] results in increased expression of ATP2A3 protein (PMID 30545405)
- [Ampicillin co-treated with Neomycin co-treated with Gentamicins co-treated with Metronidazole co-treated with Vancomycin] results in increased expression of ATP5MF protein (PMID 30545405)
- [Ampicillin co-treated with Neomycin co-treated with Gentamicins co-treated with Metronidazole co-treated with Vancomycin] results in increased expression of ATP5PD protein (PMID 30545405)
- [Ampicillin co-treated with Neomycin co-treated with Gentamicins co-treated with Metronidazole co-treated with Vancomycin] results in increased expression of ATP5PF protein (PMID 30545405)
- [Ampicillin co-treated with Neomycin co-treated with Gentamicins co-treated with Metronidazole co-treated with Vancomycin] results in increased expression of B3GALT5 protein (PMID 30545405)
- [Ampicillin co-treated with Neomycin co-treated with Gentamicins co-treated with Metronidazole co-treated with Vancomycin] results in increased expression of CLCA4 protein (PMID 30545405)
- [Ampicillin co-treated with Neomycin co-treated with Gentamicins co-treated with Metronidazole co-treated with Vancomycin] results in increased expression of CLDN7 protein (PMID 30545405)
- [Ampicillin co-treated with Neomycin co-treated with Gentamicins co-treated with Metronidazole co-treated with Vancomycin] results in decreased expression of CMBL protein (PMID 30545405)
- [Ampicillin co-treated with Neomycin co-treated with Gentamicins co-treated with Metronidazole co-treated with Vancomycin] results in increased expression of CNDP2 protein (PMID 30545405)
- [Ampicillin co-treated with Neomycin co-treated with Gentamicins co-treated with Metronidazole co-treated with Vancomycin] results in increased expression of COX5A protein (PMID 30545405)
- [Ampicillin co-treated with Neomycin co-treated with Gentamicins co-treated with Metronidazole co-treated with Vancomycin] results in increased expression of COX6B1 protein (PMID 30545405)
- [Ampicillin co-treated with Neomycin co-treated with Gentamicins co-treated with Metronidazole co-treated with Vancomycin] results in increased expression of COX6C2 protein (PMID 30545405)
- [Ampicillin co-treated with Neomycin co-treated with Gentamicins co-treated with Metronidazole co-treated with Vancomycin] results in increased expression of COX7A2 protein (PMID 30545405)
- [Ampicillin co-treated with Neomycin co-treated with Gentamicins co-treated with Metronidazole co-treated with Vancomycin] results in decreased expression of CTSA protein (PMID 30545405)
- [Ampicillin co-treated with Neomycin co-treated with Gentamicins co-treated with Metronidazole co-treated with Vancomycin] results in decreased expression of CYP1A2 mRNA (PMID 30545405)
- [Ampicillin co-treated with Neomycin co-treated with Gentamicins co-treated with Metronidazole co-treated with Vancomycin] results in decreased expression of CYP2C11 mRNA (PMID 30545405)
- [Ampicillin co-treated with Neomycin co-treated with Gentamicins co-treated with Metronidazole co-treated with Vancomycin] results in decreased expression of CYP2D2 mRNA (PMID 30545405)
- [Ampicillin co-treated with Neomycin co-treated with Gentamicins co-treated with Metronidazole co-treated with Vancomycin] results in decreased expression of CYP2E1 mRNA (PMID 30545405)
- [Ampicillin co-treated with Neomycin co-treated with Gentamicins co-treated with Metronidazole co-treated with Vancomycin] results in decreased expression of CYP3A2 mRNA (PMID 30545405)
- [Ampicillin co-treated with Neomycin co-treated with Gentamicins co-treated with Metronidazole co-treated with Vancomycin] results in increased expression of EPCAM protein (PMID 30545405)
- [Ampicillin co-treated with Neomycin co-treated with Gentamicins co-treated with Metronidazole co-treated with Vancomycin] results in increased expression of ETFA protein (PMID 30545405)
- [Ampicillin co-treated with Neomycin co-treated with Gentamicins co-treated with Metronidazole co-treated with Vancomycin] results in increased expression of EZR protein (PMID 30545405)
- [Ampicillin co-treated with Neomycin co-treated with Gentamicins co-treated with Metronidazole co-treated with Vancomycin] results in increased expression of GFPT2 protein (PMID 30545405)
- [Ampicillin co-treated with Neomycin co-treated with Gentamicins co-treated with Metronidazole co-treated with Vancomycin] results in increased expression of GIPC2 protein (PMID 30545405)
- [Ampicillin co-treated with Neomycin co-treated with Gentamicins co-treated with Metronidazole co-treated with Vancomycin] results in increased expression of GNG12 protein (PMID 30545405)
- [Ampicillin co-treated with Neomycin co-treated with Gentamicins co-treated with Metronidazole co-treated with Vancomycin] results in decreased expression of GPX1 protein (PMID 30545405)
- [Ampicillin co-treated with Neomycin co-treated with Gentamicins co-treated with Metronidazole co-treated with Vancomycin] results in decreased expression of GSTA3 mRNA (PMID 30545405)
- [Ampicillin co-treated with Neomycin co-treated with Gentamicins co-treated with Metronidazole co-treated with Vancomycin] results in decreased expression of GSTM2 mRNA (PMID 30545405)
- [Ampicillin co-treated with Neomycin co-treated with Gentamicins co-treated with Metronidazole co-treated with Vancomycin] results in decreased expression of HEXB protein (PMID 30545405)
- [Ampicillin co-treated with Neomycin co-treated with Gentamicins co-treated with Metronidazole co-treated with Vancomycin] results in increased expression of HNRNPH2 protein (PMID 30545405)
- [Ampicillin co-treated with Neomycin co-treated with Gentamicins co-treated with Metronidazole co-treated with Vancomycin] results in increased expression of HP protein (PMID 30545405)
- [Ampicillin co-treated with Neomycin co-treated with Gentamicins co-treated with Metronidazole co-treated with Vancomycin] results in increased expression of IGHM protein (PMID 30545405)
- [Ampicillin co-treated with Neomycin co-treated with Gentamicins co-treated with Metronidazole co-treated with Vancomycin] results in increased expression of KRT16 protein (PMID 30545405)
- [Ampicillin co-treated with Neomycin co-treated with Gentamicins co-treated with Metronidazole co-treated with Vancomycin] results in increased expression of LYZ2 protein (PMID 30545405)
- [Ampicillin co-treated with Neomycin co-treated with Gentamicins co-treated with Metronidazole co-treated with Vancomycin] results in increased expression of MAP1 protein (PMID 30545405)
- [Ampicillin co-treated with Neomycin co-treated with Gentamicins co-treated with Metronidazole co-treated with Vancomycin] results in increased expression of MAPK3 protein (PMID 30545405)
- [Ampicillin co-treated with Neomycin co-treated with Gentamicins co-treated with Metronidazole co-treated with Vancomycin] results in increased expression of MYH14 protein (PMID 30545405)
- [Ampicillin co-treated with Neomycin co-treated with Gentamicins co-treated with Metronidazole co-treated with Vancomycin] results in increased expression of NDUFA13 protein (PMID 30545405)
- [Ampicillin co-treated with Neomycin co-treated with Gentamicins co-treated with Metronidazole co-treated with Vancomycin] results in increased expression of NDUFAB1 protein (PMID 30545405)
- Metronidazole inhibits the reaction [Indomethacin results in increased activity of NOS2 protein] (PMID 12568917)
- [Ampicillin co-treated with Neomycin co-treated with Gentamicins co-treated with Metronidazole co-treated with Vancomycin] results in decreased expression of NPC2 protein (PMID 30545405)
- [Ampicillin co-treated with Neomycin co-treated with Gentamicins co-treated with Metronidazole co-treated with Vancomycin] results in decreased expression of PDXK protein (PMID 30545405)
- [Ampicillin co-treated with Neomycin co-treated with Gentamicins co-treated with Metronidazole co-treated with Vancomycin] results in increased expression of PFN1 protein (PMID 30545405)
- [Ampicillin co-treated with Neomycin co-treated with Gentamicins co-treated with Metronidazole co-treated with Vancomycin] results in increased expression of PGAM1 protein (PMID 30545405)
- [Ampicillin co-treated with Neomycin co-treated with Gentamicins co-treated with Metronidazole co-treated with Vancomycin] results in increased expression of PMM2 protein (PMID 30545405)
- [Ampicillin co-treated with Neomycin co-treated with Gentamicins co-treated with Metronidazole co-treated with Vancomycin] results in increased expression of PPP1CA protein (PMID 30545405)
- [Ampicillin co-treated with Neomycin co-treated with Gentamicins co-treated with Metronidazole co-treated with Vancomycin] results in increased expression of PPP1CB protein (PMID 30545405)
- [Ampicillin co-treated with Neomycin co-treated with Gentamicins co-treated with Metronidazole co-treated with Vancomycin] results in increased expression of PPP1CC protein (PMID 30545405)
- [Ampicillin co-treated with Neomycin co-treated with Gentamicins co-treated with Metronidazole co-treated with Vancomycin] results in decreased expression of PSMA3 protein (PMID 30545405)
- [Ampicillin co-treated with Neomycin co-treated with Gentamicins co-treated with Metronidazole co-treated with Vancomycin] results in decreased expression of RALB protein (PMID 30545405)
- [Ampicillin co-treated with Neomycin co-treated with Gentamicins co-treated with Metronidazole co-treated with Vancomycin] results in increased expression of RAN protein (PMID 30545405)
- [Ampicillin co-treated with Neomycin co-treated with Gentamicins co-treated with Metronidazole co-treated with Vancomycin] results in decreased expression of RIDA protein (PMID 30545405)
- [Ampicillin co-treated with Neomycin co-treated with Gentamicins co-treated with Metronidazole co-treated with Vancomycin] results in increased expression of RPL30 protein (PMID 30545405)
- [Ampicillin co-treated with Neomycin co-treated with Gentamicins co-treated with Metronidazole co-treated with Vancomycin] results in increased expression of RPN2 protein (PMID 30545405)
- [Ampicillin co-treated with Neomycin co-treated with Gentamicins co-treated with Metronidazole co-treated with Vancomycin] results in increased expression of RPS23 protein (PMID 30545405)
- [Ampicillin co-treated with Neomycin co-treated with Gentamicins co-treated with Metronidazole co-treated with Vancomycin] results in increased expression of RPS27L protein (PMID 30545405)
- [Ampicillin co-treated with Neomycin co-treated with Gentamicins co-treated with Metronidazole co-treated with Vancomycin] results in decreased expression of RT1-DMB protein (PMID 30545405)
- [Ampicillin co-treated with Neomycin co-treated with Gentamicins co-treated with Metronidazole co-treated with Vancomycin] results in increased expression of S100A10 protein (PMID 30545405)
- [Ampicillin co-treated with Neomycin co-treated with Gentamicins co-treated with Metronidazole co-treated with Vancomycin] results in increased expression of S100A11 protein (PMID 30545405)
- [Ampicillin co-treated with Neomycin co-treated with Gentamicins co-treated with Metronidazole co-treated with Vancomycin] results in decreased expression of SCARB2 protein (PMID 30545405)
- [Ampicillin co-treated with Neomycin co-treated with Gentamicins co-treated with Metronidazole co-treated with Vancomycin] results in increased expression of SERPINB6 protein (PMID 30545405)
- [Ampicillin co-treated with Neomycin co-treated with Gentamicins co-treated with Metronidazole co-treated with Vancomycin] results in increased expression of SHMT2 protein (PMID 30545405)
- [Ampicillin co-treated with Neomycin co-treated with Gentamicins co-treated with Metronidazole co-treated with Vancomycin] results in increased expression of SLC3A1 protein (PMID 30545405)
- [Ampicillin co-treated with Neomycin co-treated with Gentamicins co-treated with Metronidazole co-treated with Vancomycin] results in increased expression of SMPD2 protein (PMID 30545405)
- [Ampicillin co-treated with Neomycin co-treated with Gentamicins co-treated with Metronidazole co-treated with Vancomycin] results in increased expression of TARS1 protein (PMID 30545405)
- [Ampicillin co-treated with Neomycin co-treated with Gentamicins co-treated with Metronidazole co-treated with Vancomycin] results in increased expression of TM9SF2 protein (PMID 30545405)
- [Ampicillin co-treated with Neomycin co-treated with Gentamicins co-treated with Metronidazole co-treated with Vancomycin] results in increased expression of TMED10 protein (PMID 30545405)
- [Ampicillin co-treated with Neomycin co-treated with Gentamicins co-treated with Metronidazole co-treated with Vancomycin] results in increased expression of TUBAL3 protein (PMID 30545405)
- [Ampicillin co-treated with Neomycin co-treated with Gentamicins co-treated with Metronidazole co-treated with Vancomycin] results in increased expression of TWF1 protein (PMID 30545405)
- [Ampicillin co-treated with Neomycin co-treated with Gentamicins co-treated with Metronidazole co-treated with Vancomycin] results in increased expression of TXNDC5 protein (PMID 30545405)
- [Ampicillin co-treated with Neomycin co-treated with Gentamicins co-treated with Metronidazole co-treated with Vancomycin] results in increased expression of UQCRC1 protein (PMID 30545405)
- [Ampicillin co-treated with Neomycin co-treated with Gentamicins co-treated with Metronidazole co-treated with Vancomycin] results in increased expression of UQCRFS1 protein (PMID 30545405)
- [Ampicillin co-treated with Neomycin co-treated with Gentamicins co-treated with Metronidazole co-treated with Vancomycin] results in increased expression of UQCRH protein (PMID 30545405)

Effects on cell and tissue processes:
- [Ampicillin co-treated with Neomycin co-treated with Gentamicins co-treated with Metronidazole co-treated with Vancomycin] affects host-mediated regulation of intestinal microbiota composition, in Intestines (PMID 30545405)
- [[Ampicillin co-treated with Neomycin co-treated with Gentamicins co-treated with Metronidazole co-treated with Vancomycin] affects host-mediated regulation of intestinal microbiota composition] which results in increased positive regulation of intestinal absorption, in Intestines (PMID 30545405)
- [Ampicillin co-treated with Neomycin co-treated with Gentamicins co-treated with Metronidazole co-treated with Vancomycin] results in increased positive regulation of intestinal absorption, in Intestines (PMID 30545405)
- [[Ampicillin co-treated with Neomycin co-treated with Gentamicins co-treated with Metronidazole co-treated with Vancomycin] results in increased positive regulation of intestinal absorption] which results in increased uptake of ametryne, in Intestines (PMID 30545405)
- [[Ampicillin co-treated with Neomycin co-treated with Gentamicins co-treated with Metronidazole co-treated with Vancomycin] results in increased positive regulation of intestinal absorption] which results in increased uptake of Atrazine, in Intestines (PMID 30545405)
- [[Ampicillin co-treated with Neomycin co-treated with Gentamicins co-treated with Metronidazole co-treated with Vancomycin] results in increased positive regulation of intestinal absorption] which results in increased uptake of metribuzin, in Intestines (PMID 30545405)
- [[Ampicillin co-treated with Neomycin co-treated with Gentamicins co-treated with Metronidazole co-treated with Vancomycin] results in increased positive regulation of intestinal absorption] which results in increased uptake of Simazine, in Intestines (PMID 30545405)
- [[Ampicillin co-treated with Neomycin co-treated with Gentamicins co-treated with Metronidazole co-treated with Vancomycin] results in increased positive regulation of intestinal absorption] which results in increased uptake of terbutylazine, in Intestines (PMID 30545405)
